Red-Ubiquinol-8-Oxidoreductases (cpd28061) in ModelSEED biochemistry

MetaCyc Red-Ubiquinol-8-Oxidoreductases

Formed in:
- FeS-Proteins-Reduced + Ox-Ubiquinone-8-Oxidoreductases <=> FeS-Proteins + Red-Ubiquinol-8-Oxidoreductases (rxn27854)
Consumed in:
- Cytochromes-B + Red-Ubiquinol-8-Oxidoreductases <=> Cytochromes-B-Reduced + Ox-Ubiquinone-8-Oxidoreductases (rxn27402)